L-tryptophan biosynthesis in Campylobacter jejuni (strain RM1221)

Class: Amino-acid biosynthesis

Sub-pathway: L-tryptophan from chorismate
Step 3 of 5: N-(5'-phosphoribosyl)anthranilate isomerase, gene trpF (CJE0396), UniProt Q5HWC0, EC 5.3.1.24
  N-(5-phospho-beta-D-ribosyl)anthranilate = 1-(2-carboxyphenylamino)-1-deoxy-D-ribulose 5-phosphate [RHEA:21540]
  Evidence for the pathway: by sequence model
Step 4 of 5: Indole-3-glycerol phosphate synthase, gene trpC (CJE0606), UniProt Q5HVR3, EC 4.1.1.48
  1-(2-carboxyphenylamino)-1-deoxy-D-ribulose 5-phosphate + H(+) = (1S,2R)-1-C-(indol-3-yl)glycerol 3-phosphate + CO2 + H2O [RHEA:23476]
  Evidence for the pathway: by sequence model
Step 5 of 5: Tryptophan synthase alpha chain, gene trpA (CJE0398), UniProt Q5HWB8, EC 4.2.1.20
  (1S,2R)-1-C-(indol-3-yl)glycerol 3-phosphate + L-serine = D-glyceraldehyde 3-phosphate + L-tryptophan + H2O [RHEA:10532]
  Function: The alpha subunit is responsible for the aldol cleavage of indoleglycerol phosphate to indole and glyceraldehyde 3-phosphate.
  Evidence for the pathway: by sequence model
Step 5 of 5: Tryptophan synthase beta chain, gene trpB (CJE0397), UniProt Q5HWB9, EC 4.2.1.20
  (1S,2R)-1-C-(indol-3-yl)glycerol 3-phosphate + L-serine = D-glyceraldehyde 3-phosphate + L-tryptophan + H2O [RHEA:10532]
  Cofactors: pyridoxal 5'-phosphate
  Function: The beta subunit is responsible for the synthesis of L-tryptophan from indole and L-serine.
  Evidence for the pathway: by sequence model
